Participants:
- 11-cis-retinol: CHEBI:16302; formula C20H30O, charge 0; SMILES CC1=C(/C=C/C(C)=C/C=C\C(C)=C\CO)C(C)(C)CCC1
- NADP(+) [NADP(3−)]: CHEBI:58349; formula C21H25N7O17P3, charge -3; SMILES NC(=O)c1ccc[n+]([C@@H]2O[C@H](COP(=O)([O-])OP(=O)([O-])OC[C@H]3O[C@@H](n4cnc5c(N)ncnc54)[C@H](OP(=O)([O-])[O-])[C@@H]3O)[C@@H](O)[C@H]2O)c1
- 11-cis-retinal: CHEBI:16066; formula C20H28O, charge 0; SMILES CC1=C(/C=C/C(C)=C/C=C\C(C)=C\C=O)C(C)(C)CCC1
- NADPH [NADPH(4−)]: CHEBI:57783; formula C21H26N7O17P3, charge -4; SMILES NC(=O)C1=CN([C@@H]2O[C@H](COP(=O)([O-])OP(=O)([O-])OC[C@H]3O[C@@H](n4cnc5c(N)ncnc54)[C@H](OP(=O)([O-])[O-])[C@@H]3O)[C@@H](O)[C@H]2O)C=CC1
- H(+) [hydron]: CHEBI:15378; formula H, charge 1; SMILES [H+]
Reaction SMILES (left to right): CC1=C(/C=C/C(C)=C/C=C\C(C)=C\CO)C(C)(C)CCC1.NC(=O)C1=CC=C[N+]([C@@H]2O[C@H](COP(=O)([O-])OP(=O)([O-])OC[C@H]3O[C@@H](N4C=NC5=C4N=CN=C5N)[C@H](OP(=O)([O-])[O-])[C@@H]3O)[C@@H](O)[C@H]2O)=C1>>CC1=C(/C=C/C(C)=C/C=C\C(C)=C\C=O)C(C)(C)CCC1.NC(=O)C1=CN([C@@H]2O[C@H](COP(=O)([O-])OP(=O)([O-])OC[C@H]3O[C@@H](N4C=NC5=C4N=CN=C5N)[C@H](OP(=O)([O-])[O-])[C@@H]3O)[C@@H](O)[C@H]2O)C=CC1.[H+]
Status: approved, chemically balanced.

Enzymes curated in Swiss-Prot (8 proteins, 3 organisms):
- Homo sapiens (Human): RDH11, Retinol dehydrogenase 11 (Q8TC12; experimental; PMID:12036956, PMID:12226107); RDH12, Retinol dehydrogenase 12 (Q96NR8; experimental; PMID:12226107, PMID:15865448); RDH14, Retinol dehydrogenase 14 (Q9HBH5; by similarity)
- Mus musculus (Mouse): Rdh12, Retinol dehydrogenase 12 (Q8BYK4; by similarity); Rdh14, Retinol dehydrogenase 14 (Q9ERI6; experimental; PMID:12226107); Rdh11, Retinol dehydrogenase 11 (Q9QYF1; by similarity)
- Bos taurus (Bovine): RDH12, Retinol dehydrogenase 12 (P59837; by similarity); RDH14, Retinol dehydrogenase 14 (Q17QW3; by similarity)

Literature: PMID:12226107

These participants make up RHEA:54912: 11-cis-retinol + NADP(+) = 11-cis-retinal + NADPH + H(+)
Gene Ontology function: GO:0102354 11-cis-retinol dehydrogenase (NADP+) activity
Cross-references: MetaCyc RXN-13363; Reactome R-HSA-2465921.4; KEGG R08380
Specific form of: a primary alcohol + NADP(+) = an aldehyde + NADPH + H(+) (RHEA:15937)
